Candidate Mus musculus genes, from OCR of the figure and alias matching: oh, Fas, Acc, Hc, Hif1a, Hk

Caption: How purinergic receptor activity induces therapy resistance through metabolic reprogramming in the tumor cell. Due to the activity of the P2X7R and the increase of intracellular Ca2+, Akt and then HIF-1a is activated. HIF-1a stimulates GLUT to allow glucose to enter the cell and trigger the glycolysis pathway. HK, one of the enzymes in the glycolysis pathway, can inhibit tumor cell apoptosis by binding to VDAC on mitochondria and inhibiting it. Pyruvate from the glycolysis pathway is mainly converted to lactate through the Warburg effect. After leaving the cell, lactate can inhibit the anti-tumor immune response by acting on PD-L1. On the other hand, some pyruvate with the effect of PDH, ACC, and FAS eventually convert to fatty acids (palmitic acid). P2X7R activity also stimulates FAS and ACC. Then the fatty acid produced in the cytoplasm enters the mitochondria and the FAO pathway and produces long-chain saturated fatty acids. By reducing membrane fluidity, endocytosis, passive diffusion of drugs, and apoptosis, long-chain saturated fatty acids cause tumor cell therapy resistance. Also, ATP produced through glycolysis and OXPHOS help the drug export via ABC transporter. ABC, ATP-binding cassette; ACC, acetyl-CoA carboxylase; ATP, adenosine triphosphate; DC, dendritic cell; FAO, fatty acid oxidation; FAS, fatty acid synthase; GLUT, glucose transporter; HIF-1a, hypoxia-inducible factor 1-alpha; HK, hexokinase; NK cell, natural killer cell; OXPHOS, oxidative phosphorylation; PDH, pyruvate dehydrogenase; PD-L1, programmed death-ligand 1; TAM, tumor-associated macrophage; Th2, T helper type 2; Treg, regulatory T cell; VDAC, voltage-dependent anion channel.
Paper: Purinergic receptors are a key bottleneck in tumor metabolic reprogramming: The prime suspect in cancer therapeutic resistance. Hamid Aria, et al. Front Immunol. 2022;13:947885. PMC9444135, F2
Pathway figure: Purinergic receptors are a key bottleneck in tumor metabolic reprogramming: The prime suspect in cancer therapeutic resistance
